L-aspartate biosynthesis

Source: MetaCyc pathway diagram

Identifier: ASPARTATESYN-PWY

Processes:
1. oxaloacetate + glu <=> asp + 2-oxoglutarate
   catalysed by: aspartate aminotransferase (needs or is activated by PLP) (inhibited by succinate, adipate, maleate, glutarate); aspartate aminotransferase; aspartate aminotransferase (needs or is activated by PLP) (inhibited by sodium tetrahydridoborate); AspC (needs or is activated by PLP) (inhibited by 2-methylaspartate, maleate, (S)-4-amino-4,5-dihydro-2-thiophenecarboxylate); aspartate aminotransferase 1; AspC; aspartate transaminase; aspartate transaminase [mitochondrion]; SerC; aspartate transaminase [multifunctional]
